hsa-miR-4436b-5p
Homo sapiens, miRTarBase

Content: experimentally tested microRNA to target interactions; genes are those of the organism named

Weak evidence from HITS-CLIP, PMID 19536157 (10):
- PGAP4 (post-GPI attachment to proteins GalNAc transferase 4)
- MSX2 (msh homeobox 2)
- RCAN2 (regulator of calcineurin 2)
- SYNJ2BP (synaptojanin 2 binding protein)
- CALN1 (calneuron 1)
- MRPL19 (mitochondrial ribosomal protein L19)
- THRB (thyroid hormone receptor beta)
- ZNF419 (zinc finger protein 419)
- PPP1R3F (protein phosphatase 1 regulatory subunit 3F)
- LAIR1 (leukocyte associated immunoglobulin like receptor 1)

Weak evidence from HITS-CLIP, PMID 23313552 (1):
ADCY9

Weak evidence from HITS-CLIP, PMID 23824327 (44):
- ATXN3 (ataxin 3)
- B4GALNT3 (beta-1,4-N-acetyl-galactosaminyltransferase 3)
- CDC42BPG (CDC42 binding protein kinase gamma)
- CDKN2AIP (CDKN2A interacting protein)
- CHD4 (chromodomain helicase DNA binding protein 4)
- COL22A1 (collagen type XXII alpha 1 chain)
- COX19 (cytochrome c oxidase assembly factor COX19)
- EPHA4 (EPH receptor A4)
- ERCC1 (ERCC excision repair 1, endonuclease non-catalytic subunit)
- GDF7 (growth differentiation factor 7)
- GJD3 (gap junction protein delta 3)
- GYS2 (glycogen synthase 2)
- HEYL (hes related family bHLH transcription factor with YRPW motif like)
- INO80C (INO80 complex subunit C)
- JMY (junction mediating and regulatory protein, p53 cofactor)
- LIPG (lipase G, endothelial type)
- LRAT (lecithin retinol acyltransferase)
- LZIC (leucine zipper and CTNNBIP1 domain containing)
- MAP7 (microtubule associated protein 7)
- MEI1 (meiotic double-stranded break formation protein 1)
- METTL16 (methyltransferase 16, RNA N6-adenosine)
- NCS1 (neuronal calcium sensor 1)
- NOA1 (nitric oxide associated 1)
- NOS1AP (nitric oxide synthase 1 adaptor protein)
- PRR11 (proline rich 11)
- RPAP2 (RNA polymerase II associated protein 2)
- RPLP1 (ribosomal protein lateral stalk subunit P1)
- SIK2 (salt inducible kinase 2)
- SLC1A5 (solute carrier family 1 member 5)
- SMCR8 (SMCR8-C9orf72 complex subunit)
- SMN1 (survival of motor neuron 1, telomeric)
- SMN2 (survival of motor neuron 2, centromeric)
- SPTA1 (spectrin alpha, erythrocytic 1)
- SYVN1 (synoviolin 1)
- TAB1 (TGF-beta activated kinase 1 (MAP3K7) binding protein 1)
- TBCK (TBC1 domain containing kinase)
- TRAFD1 (TRAF-type zinc finger domain containing 1)
- VCAN (versican)
- ZCCHC2 (zinc finger CCHC-type containing 2)
- ZNF429 (zinc finger protein 429)
- ZNF585A (zinc finger protein 585A)
- ZNF644 (zinc finger protein 644)
- ZNF84 (zinc finger protein 84)
- ZPR1 (ZPR1 zinc finger)

Weak evidence from HITS-CLIP, PMID 24906430 (1):
- GRAMD1B (GRAM domain containing 1B)

Weak evidence from HITS-CLIP, PMID 27418678 (5):
- TIAM2 (TIAM Rac1 associated GEF 2)
- ATXN2 (ataxin 2)
- BASP1 (brain abundant membrane attached signal protein 1)
- CPPED1 (calcineurin like phosphoesterase domain containing 1)
- ZNF268 (zinc finger protein 268)

Weak evidence from PAR-CLIP, PMID 20371350 (4):
- MIER3 (MIER family member 3)
- SPIN4 (spindlin family member 4)
- DMRT2 (doublesex and mab-3 related transcription factor 2)
- RABGEF1 (RAB guanine nucleotide exchange factor 1)

Weak evidence from PAR-CLIP, PMID 21572407 (3):
IRF2BP2, COXFA4L3, PDCD4

Weak evidence from PAR-CLIP, PMID 22012620 (7):
- HPR (haptoglobin-related protein)
- MPZL3 (myelin protein zero like 3)
- SASH3 (SAM and SH3 domain containing 3)
- STXBP5L (syntaxin binding protein 5L)
- TRPC5 (transient receptor potential cation channel subfamily C member 5)
- UGT2A1 (UDP glucuronosyltransferase family 2 member A1 complex locus)
- UGT2A2 (UDP glucuronosyltransferase family 2 member A2)

Weak evidence from PAR-CLIP, PMID 22100165 (4):
CD248, CDKL2, KARS1, WNT9B

Weak evidence from PAR-CLIP, PMID 22291592 (2):
BTG1, SETD5

Weak evidence from PAR-CLIP, PMID 23446348 (2):
EIF3F, VAV3

Weak evidence from PAR-CLIP, PMID 23592263 (7):
HSPA8, RPRD2, FLCN, SESN3, ADRB1, MARCKS, TUBB2A

Weak evidence from PAR-CLIP, PMID 26701625 (1):
REPIN1

Weak evidence from PAR-CLIP, PMID 27292025 (3):
LINC01560, ZNF648, HOXD9
